# References for The Minor Capsid Protein, gp7 of Baccilus subtilis Phage SPP1 (gp7) Family (TC 9.B.78)

Dahl, S., M.M. Kalita, and W.B. Fischer. (2017). Interaction of antivirals with a heptameric bundle model of the p7 protein of hepatitis C virus. Chem Biol Drug Des. [Epub: Ahead of Print]
Vinga, I., A. Dröge, A.C. Stiege, R. Lurz, M.A. Santos, R. Daugelavicius, and P. Tavares. (2006). The minor capsid protein gp7 of bacteriophage SPP1 is required for efficient infection of Bacillus subtilis. Mol. Microbiol. 61: 1609-1621.